Pathway figure: Schematic diagram of the heterologous synthesis pathway for the production of geranyl acetate in the engineered S
Paper: Engineering Saccharomyces cerevisiae for the production of the valuable monoterpene ester geranyl acetate. Tao Wu, et al. Microb Cell Fact. 2018;17:85. PMC5987629, Fig. 1
Candidate Homo sapiens genes, from OCR of the figure and alias matching: KLHL27, IDI1, MAF1, MT-TA

Caption: Schematic diagram of the heterologous synthesis pathway for the production of geranyl acetate in the engineered S. cerevisiae. HMG-CoA 3-hydroxy-3-methylglutaryl coenzyme A, MVA mevalonate, IPP isopentenyl pyrophosphate, DMAPP dimethylallyl diphosphate, GPP geranyl pyrophosphate, FPP farnesyl pyrophosphate
